Pathway figure: Immunomodulatory Properties of PI3K/AKT/mTOR and MAPK/MEK/ERK Inhibition Augment Response to Immune Checkpoint Blockade in Melanoma and Triple-Negative Breast Cancer
Paper: Immunomodulatory Properties of PI3K/AKT/mTOR and MAPK/MEK/ERK Inhibition Augment Response to Immune Checkpoint Blockade in Melanoma and Triple-Negative Breast Cancer. Zhizhu Zhang, et al. Int J Mol Sci. 2022 Jul;23(13):7353. PMC9266842, F2
Automatic matches of the figure's words to Homo sapiens gene names (unchecked): MTOR, PDK1, PTEN, SKP2, IGF1R, EGFR

Caption: The overview of PI3K/AKT/mTOR, RAS-RAF-MEK-ERK, and MEK5/ERK5 pathway, with their respective small molecule inhibitors. The immune-modulatory effect of both PI3K and MAPK inhibition provides a promising option to overcome therapeutic resistance with ICIs. Dual-targeted inhibition of MAPK and PI3K pathway effectors in combination or with sequential treatment with ICIs may present a potential strategy to overcome resistance in patients with tumors harboring both pathway-associated mutations. FDA-approved therapeutic agents are denoted in red. Inhibitors with an asterisk (*) are approved in melanoma. Created with BioRender.com.
